BioModels MODEL1204280022: Sarma2012 - Interaction topologies of MAPK cascade (M2_K2_PSEQ)

Publication: PMID 22748295

Sarma2012 - Interaction topologies of MAPK cascade (M2_K2_PSEQ)
The paper presents the various interaction topologies between the kinases and phosphatases of MAPK cascade. They are represented as M1, M2, M3 and M4. The kinases of the cascades are MKKK, MKK and MK, and Phos1, Phos2 and Phos3 are phosphatases of the system. All three kinases in a M1 type network have specific phosphatases Phos1, Phos2 and Phos3 for the dephosphorylation process. In a M2 type system, kinases MKKK and MKK are dephosphorylated by Phos1 and MK is dephosphorylated by Phos2. The architecture of system like M3 is such that MKKK gets dephosphorylated by Phos1, whereas Phos2 dephosphorylates both MKK and MK. Finally, the MAPK cascade exhibiting more complex design of interaction such as M4 is such that MKKK and MKK are dephosphorylated by Phos1 whereas MKK and MK are dephosphorylated by Phos2. In addition, as it is plausible that the kinases can sequester their respective phosphatases by binding to them, this is considered in the design of the systems (PSEQ-sequestrated system; USEQ-Unsequestrated system). The robustness of different interaction designs of the systems is checked, considering both MichaelisMenten type kinetics (K1) and elementary mass action kinetics (K2). In the living systems, the MAPK cascade transmit both short and long duration signals where short duration signals trigger proliferation and long duration signals trigger cell differentiation. These signal variants are considered to interpret the systems behaviour. It is also tested how the robustness and signal response behaviour of K2 models are affected when K2 assumes quasi steady state (QSS). The combinations of the above variants resulted in 40 models (MODEL1204280001-40). All these 40 models are available from BioModels Database .
Models that correspond to type M4 with mass-action kinetics K2, in four condition 1) USEQ [ MODEL1204280020 - M4_K2_USEQ], 2) PSEQ [ MODEL1204280024 - M4_K2_PSEQ], 3) QSS_USEQ [ MODEL1204280036 - M4_K2_QSS_USEQ] and 4) QSS_PSEQ [ MODEL1204280040 - M4_K2_QSS_PSEQ] are available from the curated branch. The remaining 36 models can be accessed from the non-curated branch.
This model [ MODEL1204280022 - M2_K2_PSEQ] correspond to type M2 with mass action kinetics K2, in PSEQ (sequestrated ) condition. This model can accessed from the non-curated branch of BioModels Database .
This model is described in the article:
Different designs of kinase-phosphatase interactions and phosphatase sequestration shapes the robustness and signal flow in the MAPK cascade.
Sarma U, Ghosh I.
BMC Syst Biol. 2012 Jul 2;6(1):82.
Abstract:
ABSTRACT:
BACKGROUND: The three layer mitogen activated protein kinase (MAPK) signaling cascade exhibits different designs of interactions between its kinases and phosphatases. While the sequential interactions between the three kinases of the cascade are tightly preserved, the phosphatases of the cascade, such as MKP3 and PP2A, exhibit relatively diverse interactions with their substrate kinases. Additionally, the kinases of the MAPK cascade can also sequester their phosphatases. Thus, each topologically distinct interaction design of kinases and phosphatases could exhibit unique signal processing characteristics, and the presence of phosphatase sequestration may lead to further fine tuning of the propagated signal. RESULTS:
We have built four models of the MAPK cascade, each model with identical kinase-kinase interactions but unique kinases-phosphatases interactions. Our simulations unravelled that MAPK cascade's robustness to external perturbations is a function of nature of interaction between its kinases and phosphatases. The cascade's output robustness was enhanced when phosphatases were sequestrated by their target kinases. We uncovered a novel implicit/hidden negative feedback loop from the phosphatase MKP3 to its upstream kinase Raf-1, in a cascade resembling the B cell MAPK cascade. Notably, strength of the feedback loop was reciprocal to the strength of phosphatases' sequestration and stronger sequestration abolished the feedback loop completely. An experimental method to verify the presence of the feedback loop is also proposed. We further showed, when the models were activated by transient signal, memory (total time taken by the cascade output to reach its unstimulated level after removal of signal) of a cascade was determined by the specific designs of interaction among its kinases and phosphatases. CONCLUSIONS:
Differences in interaction designs among the kinases and phosphatases can differentially shape the robustness and signal response behaviour of the MAPK cascade and phosphatase sequestration dramatically enhances the robustness to perturbations in each of the cascade. An implicit negative feedback loop was uncovered from our analysis and we found that strength of the negative feedback loop is reciprocally related to the strength of phosphatase sequestration. Duration of output phosphorylation in response to a transient signal was also found to be determined by the individual cascade's kinase-phosphatase interaction design.

Compartments: compartment (size 1)

Species
- MK: symbol species_1; initial 1200
- MKK-PP: symbol species_2; initial 0
- MK_MKK-PP: symbol species_3; initial 0
- MK-P: symbol species_4; initial 0
- MK-P_MKK-PP: symbol species_5; initial 0
- MK-PP: symbol species_6; initial 0
- MKK: symbol species_7; initial 1200
- MKKK-P: symbol species_8; initial 0
- MKK_MKKK-P: symbol species_9; initial 0
- MKK-P: symbol species_10; initial 0
- MKK-P_MKKK-P: symbol species_11; initial 0
- P2: symbol species_12; initial 200
- MKKK: symbol species_13; initial 300
- MKKK_Sig: symbol species_14; initial 0
- Sig: symbol species_15; initial 10
- MKKK-P_P1: symbol species_16; initial 0
- P1: symbol species_17; initial 100
- MKK-P_P1: symbol species_18; initial 0
- MKK-PP_P1: symbol species_19; initial 0
- MKK_P1: symbol species_20; initial 0
- MK-PP_P2: symbol species_21; initial 0
- MK-P_P2: symbol species_22; initial 0
- MK_P2: symbol species_23; initial 0
- MKKK_P1: symbol species_24; initial 0

Reactions
1. 15: MK + MKK-PP <=> MK_MKK-PP
   modifiers: MK, MKK-PP, MK_MKK-PP
   rate = compartment_1 * (k1 * species_1 * species_2 - k2 * species_3)
   with k1 = 0.02, k2 = 1
2. 16: MK_MKK-PP => MK-P + MKK-PP
   modifier: MK_MKK-PP
   rate = compartment_1 * k1 * species_3
   with k1 = 0.01
3. 17: MK-P + MKK-PP <=> MK-P_MKK-PP
   modifiers: MK-P, MKK-PP, MK-P_MKK-PP
   rate = compartment_1 * (k1 * species_4 * species_2 - k2 * species_5)
   with k1 = 0.032, k2 = 1
4. 18: MK-P_MKK-PP => MK-PP + MKK-PP
   modifier: MK-P_MKK-PP
   rate = compartment_1 * k1 * species_5
   with k1 = 15
5. 19: MK-PP + P2 <=> MK-PP_P2
   modifiers: MK-PP, P2, MK-PP_P2
   rate = compartment_1 * (k1 * species_6 * species_12 - k2 * species_21)
   with k1 = 0.045, k2 = 1
6. 20: MK-PP_P2 => MK-P + P2
   modifier: MK-PP_P2
   rate = compartment_1 * k1 * species_21
   with k1 = 0.092
7. 21: MK-P + P2 <=> MK-P_P2
   modifiers: MK-P, P2, MK-P_P2
   rate = compartment_1 * (k1 * species_4 * species_12 - k2 * species_22)
   with k1 = 0.01, k2 = 1
8. 22: MK-P_P2 => MK_P2
   modifier: MK-P_P2
   rate = compartment_1 * k1 * species_22
   with k1 = 0.5
9. 23: MK_P2 <=> MK + P2
   modifiers: MK_P2, MK, P2
   rate = compartment_1 * (k1 * species_23 - k2 * species_1 * species_12)
   with k1 = 0.086, k2 = 0.005
10. 6: MKK + MKKK-P <=> MKK_MKKK-P
   modifiers: MKK, MKKK-P, MKK_MKKK-P
   rate = compartment_1 * (k1 * species_7 * species_8 - k2 * species_9)
   with k1 = 0.02, k2 = 1
11. 7: MKK_MKKK-P => MKK-P + MKKK-P
   modifier: MKK_MKKK-P
   rate = compartment_1 * k1 * species_9
   with k1 = 0.01
12. 8: MKK-P + MKKK-P <=> MKK-P_MKKK-P
   modifiers: MKK-P, MKKK-P, MKK-P_MKKK-P
   rate = compartment_1 * (k1 * species_10 * species_8 - k2 * species_11)
   with k1 = 0.032, k2 = 1
13. 9: MKK-P_MKKK-P => MKK-PP + MKKK-P
   modifier: MKK-P_MKKK-P
   rate = compartment_1 * k1 * species_11
   with k1 = 15
14. 10: MKK-PP + P1 <=> MKK-PP_P1
   modifiers: MKK-PP, P1, MKK-PP_P1
   rate = compartment_1 * (k1 * species_2 * species_17 - k2 * species_19)
   with k1 = 0.045, k2 = 1
15. 11: MKK-PP_P1 => MKK-P + P1
   modifier: MKK-PP_P1
   rate = compartment_1 * k1 * species_19
   with k1 = 0.092
16. 12: MKK-P + P1 <=> MKK-P_P1
   modifiers: MKK-P, P1, MKK-P_P1
   rate = compartment_1 * (k1 * species_10 * species_17 - k2 * species_18)
   with k1 = 0.01, k2 = 1
17. 13: MKK-P_P1 => MKK_P1
   modifier: MKK-P_P1
   rate = compartment_1 * k1 * species_18
   with k1 = 0.5
18. 14: MKK_P1 <=> MKK + P1
   modifiers: MKK_P1, MKK, P1
   rate = compartment_1 * (k1 * species_20 - k2 * species_7 * species_17)
   with k1 = 0.086, k2 = 0.005
19. 1: MKKK + Sig <=> MKKK_Sig
   modifiers: MKKK, Sig, MKKK_Sig
   rate = compartment_1 * (k1 * species_13 * species_15 - k2 * species_14)
   with k1 = 0.02, k2 = 1
20. 2: MKKK_Sig => MKKK-P + Sig
   modifier: MKKK_Sig
   rate = compartment_1 * k1 * species_14
   with k1 = 1
21. 3: MKKK-P + P1 <=> MKKK-P_P1
   modifiers: MKKK-P, P1, MKKK-P_P1
   rate = compartment_1 * (k1 * species_8 * species_17 - k2 * species_16)
   with k1 = 0.02, k2 = 1
22. 4: MKKK-P_P1 => MKKK_P1
   modifier: MKKK-P_P1
   rate = compartment_1 * k1 * species_16
   with k1 = 0.5
23. 5: MKKK_P1 <=> MKKK + P1
   modifiers: MKKK_P1, MKKK, P1
   rate = compartment_1 * (k1 * species_24 - k2 * species_13 * species_17)
   with k1 = 0.086, k2 = 0.005

Parameters
parameter_1 (quantity_1) = 0